Regulator: ENPP1
Type: protein
Organism: Homo sapiens
Identifier: P22413
Protein name: Ectonucleotide pyrophosphatase/phosphodiesterase family member 1

Targets:
ENPP1 up-regulates Bone_mineralization (phenotype) (indirect). PMID 19049325
ENPP1 down-regulates the activity of INSR by binding. PMID 10615944
ENPP1 down-regulates the quantity of 3',5'-cyclic AMP (small molecule) by chemical modification. PMID 20923972